Relations of Homo sapiens LINC01133 in Comparative Toxicogenomics Database, through Pathway Commons

LINC01133 is affected by 17beta-estradiol [PMID 36828454]; benzo[a]pyrene [PMID 32234424]; bisphenol A [PMID 36828454]; cisplatin [PMID 27392435]; perfluorononanoic acid [PMID 32588087]; propofol [PMID 35238236]; silicon dioxide [PMID 23806026]; sodium arsenite [PMID 25879800, 29301061, 34032870]; zearalenone [PMID 36828454].